Target: hsa-miR-766-5p
Organism: Homo sapiens
Identifier: MIMAT0022714

Regulation collected from pathway and interaction resources:
1. SIRT6 (NAD-dependent protein deacylase sirtuin-6) regulates transcription of hsa-miR-766-5p [TransmiR; PMID 23653361]
2. SOX2 (Transcription factor SOX-2) induces transcription of hsa-miR-766-5p [TransmiR; PMID 25156079]